Organism: Homo sapiens
Source: DisGeNet, disease

Members (9):
ACHE, ADORA2A, ADRB2, ATP7A, CHRM4, CYP2D6, HTR1A, SCN8A, TRH

Category: Tremor, Muscle